MAL2-AS1 (Homo sapiens): relations recorded in Comparative Toxicogenomics Database

MAL2-AS1 is affected by Lactic Acid [PMID 30851411]; sodium arsenite [PMID 34032870].